Organism: Sinorhizobium medicae (strain WSM419) (Ensifer medicae)

Member: Fructose-1,6-bisphosphatase class 1, gene fbp (Smed_3920), UniProt P56886, EC 3.1.3.11
  beta-D-fructose 1,6-bisphosphate + H2O = beta-D-fructose 6-phosphate + phosphate [RHEA:11064]
  Cofactors: Mg(2+)
  Location: Cytoplasm
  Evidence for the pathway: by sequence model
Member: Phosphoenolpyruvate carboxykinase (ATP), gene pckA (Smed_3253), UniProt A6UEJ7, EC 4.1.1.49
  oxaloacetate + ATP = phosphoenolpyruvate + ADP + CO2 [RHEA:18617]
  Cofactors: Mn(2+)
  Location: Cytoplasm
  Evidence for the pathway: by sequence model
Member: Glucose-6-phosphate isomerase, gene pgi (Smed_0109), UniProt A6U5N9, EC 5.3.1.9
  alpha-D-glucose 6-phosphate = beta-D-fructose 6-phosphate [RHEA:11816]
  Location: Cytoplasm
  Function: Catalyzes the reversible isomerization of glucose-6-phosphate to fructose-6-phosphate.
  Evidence for the pathway: by sequence model

Pathway: gluconeogenesis (carbohydrate biosynthesis) in Sinorhizobium medicae (strain WSM419) (Ensifer medicae).
